Pathway figure: Bioinformatics Analyses of the Role of Vascular Endothelial Growth Factor in Patients with Non-Small Cell Lung Cancer
Paper: Bioinformatics Analyses of the Role of Vascular Endothelial Growth Factor in Patients with Non-Small Cell Lung Cancer. Ying Wang, et al. PLoS One. 2015;10(9):e0139285. PMC4589385, F1
Candidate Homo sapiens genes, from OCR of the figure and alias matching: HRAS, RAF1, SPHK2, MAP2K1, MAPK1, PRKCB, SH2D2A, PLCG1, PPP3CA, NFATC2, PTGS2, SHC2, PTK2, VEGFA, KDR, PXN, CDC42, MAPKAPK2, HSPB1, SRC, PIK3R1, RAC1, NOS3, AKT3, CASP9, BAD
Candidate Mus musculus genes, from OCR of the figure and alias matching: Hras, Raf1, Sphk2, Map2k1, Mapk1, ap, Prkcb, Sh2d2a, Plcg1, Ppp3ca, Nfatc2, Ptgs2, Shc2, Ptk2, Vegfa, Kdr, Pxn, Cdc42, Mapk14, Mapkapk2, Hspb1, tp, Src, Pik3r1, Rac1, Nos3, Akt3, Casp9, Bad

Caption: Red color represents up-regulated DEGs and green represents down-regulated DEGs.
